Paper: PMC9695552
Pathway figure: Development and Study of Some Composite Membranes Based on Polyurethanes and Iron Oxide Nanoparticles
